Pathway figure: Molecular Mechanisms and Health Benefits of Ghrelin: A Narrative Review
Paper: Molecular Mechanisms and Health Benefits of Ghrelin: A Narrative Review. Zheng-Tong Jiao, et al. Nutrients. 2022 Oct;14(19):4191. PMC9572668, F3
Possible Homo sapiens genes, matched automatically to the figure's text: GHSR, TLR4, NLRP3, IL1B
Possible Mus musculus genes, matched automatically to the figure's text: Ghsr, Tlr4, Nlrp3

Caption: TLR4/NLRP3 signaling pathway inhibition by acylated-ghrelin to reduce I/R-induced cardiomyocyte infarction and inflammation. During myocardial I/R injury, TLR4 is expressed on the surface of the myocardial cell membrane, and PAMPs and DAMPs bind to it to release ROS. ROS activates NLRP3 inflammasome, which in turn promotes the activation of procaspase-1 to caspase-1. Caspase-1 promotes the release of inflammatory factors IL-1β and IL-18 from the cell and triggers the inflammatory response. Ghrelin can downregulate the expression of TLR4, thereby inhibiting the occurrence of the inflammatory response and alleviating myocardial injury caused by I/R. TLR4, Toll-like receptor 4; PAMPs, Pathogen-associated molecular patterns; DAMPs, damage associated molecular patterns; ROS, reactive oxygen species; NLRP3, NOD-like receptor thermal protein domain associated protein 3; IL-1β&IL-18, interleukin 1β&interleukin 18. Created with BioRender.com.
